Organism: Shewanella sp W3-18-1
Source: RegPrecise 3
Regulator type: RNA regulatory element
Size: 3 genes in 1 operons
Method: comparative genomics reconstruction; positions are relative to the first gene's start codon

Regulated operons:
Operon thrA-thrB-thrC
  Element: GTTTCGTAGTAGTTA... at -162 (score 43)
  thrA (Sputw3181_1277): Aspartokinase (EC 2.7.2.4) / Homoserine dehydrogenase (EC 1.1.1.3)
  thrB (Sputw3181_1278): Homoserine kinase (EC 2.7.1.39)
  thrC (Sputw3181_1279): Threonine synthase (EC 4.2.3.1)

Regulon: Thr_leader regulon
Biological process: Threonine biosynthesis
Regulator family: RF00506
Regulog: Thr_leader - Shewanellaceae
